YGR161C-D (SGD:S000007368)
GO-CAM causal activity model. Organism: Saccharomyces cerevisiae S288C.

Annotated activities:
- YGR161C-D has DNA-directed DNA polymerase activity [PMID 9582191]
- YGR161C-D has RNA binding [PMID 9582191]
- YGR161C-D has RNA nuclease activity [PMID 9582191]
- YGR161C-D has RNA-directed DNA polymerase activity [PMID 9582191]
- YGR161C-D acts in retrotransposition [PMID 9582191]
- YGR161C-D has peptidase activity [PMID 9582191]
- YGR161C-D has zinc ion binding [PMID 30358795]
Other statements:
- YGR161C-D (located in nucleus) [PMID 9448009]
- YGR161C-D (located in retrotransposon nucleocapsid) [PMID 9582191]